Panobinostat (part 2 of 11)
Homo sapiens, Comparative Toxicogenomics Database, MeSH D000077767

- [NOG protein co-treated with Panobinostat co-treated with dorsomorphin co-treated with 4-(5-benzo(1,3)dioxol-5-yl-4-pyridin-2-yl-1H-imidazol-2-yl)benzamide] results in decreased expression of BCL2L11 mRNA (PMID 27188386)
- Panobinostat promotes the reaction [(+)-JQ1 compound results in increased expression of BCL2L11 protein] (PMID 24435446)
- [NOG protein co-treated with Panobinostat co-treated with dorsomorphin co-treated with 4-(5-benzo(1,3)dioxol-5-yl-4-pyridin-2-yl-1H-imidazol-2-yl)benzamide] results in decreased expression of BEGAIN mRNA (PMID 27188386)
- [NOG protein co-treated with Panobinostat co-treated with dorsomorphin co-treated with 4-(5-benzo(1,3)dioxol-5-yl-4-pyridin-2-yl-1H-imidazol-2-yl)benzamide] results in decreased expression of BEST4 mRNA (PMID 27188386)
- [NOG protein co-treated with Panobinostat co-treated with dorsomorphin co-treated with 4-(5-benzo(1,3)dioxol-5-yl-4-pyridin-2-yl-1H-imidazol-2-yl)benzamide] results in increased expression of BEX5 mRNA (PMID 27188386)
- [NOG protein co-treated with Panobinostat co-treated with dorsomorphin co-treated with 4-(5-benzo(1,3)dioxol-5-yl-4-pyridin-2-yl-1H-imidazol-2-yl)benzamide] results in increased expression of BHLHE40 mRNA (PMID 27188386)
- [Cisplatin co-treated with Panobinostat] affects the expression of BHLHE41 mRNA (PMID 21791302)
- [Cisplatin co-treated with Panobinostat] affects the expression of BMAL2 mRNA (PMID 21791302)
- [NOG protein co-treated with Panobinostat co-treated with dorsomorphin co-treated with 4-(5-benzo(1,3)dioxol-5-yl-4-pyridin-2-yl-1H-imidazol-2-yl)benzamide] results in increased expression of BMP2 mRNA (PMID 27188386)
- [NOG protein co-treated with Panobinostat co-treated with dorsomorphin co-treated with 4-(5-benzo(1,3)dioxol-5-yl-4-pyridin-2-yl-1H-imidazol-2-yl)benzamide] results in increased expression of BMP4 mRNA (PMID 27188386)
- [NOG protein co-treated with Panobinostat co-treated with dorsomorphin co-treated with 4-(5-benzo(1,3)dioxol-5-yl-4-pyridin-2-yl-1H-imidazol-2-yl)benzamide] results in increased expression of BMP5 mRNA (PMID 27188386)
- [NOG protein co-treated with Panobinostat co-treated with dorsomorphin co-treated with 4-(5-benzo(1,3)dioxol-5-yl-4-pyridin-2-yl-1H-imidazol-2-yl)benzamide] results in increased expression of BMP7 mRNA (PMID 27188386)
- [NOG protein co-treated with Panobinostat co-treated with dorsomorphin co-treated with 4-(5-benzo(1,3)dioxol-5-yl-4-pyridin-2-yl-1H-imidazol-2-yl)benzamide] results in increased expression of BMPER mRNA (PMID 27188386)
- (+)-JQ1 compound promotes the reaction [Panobinostat affects the expression of BMPR1B mRNA] (PMID 26733615)
- Panobinostat promotes the reaction [(+)-JQ1 compound affects the expression of BMPR1B mRNA] (PMID 26733615)
- [NOG protein co-treated with Panobinostat co-treated with dorsomorphin co-treated with 4-(5-benzo(1,3)dioxol-5-yl-4-pyridin-2-yl-1H-imidazol-2-yl)benzamide] results in increased expression of BNC2 mRNA (PMID 27188386)
- [NOG protein co-treated with Panobinostat co-treated with dorsomorphin co-treated with 4-(5-benzo(1,3)dioxol-5-yl-4-pyridin-2-yl-1H-imidazol-2-yl)benzamide] results in increased expression of BNIPL mRNA (PMID 27188386)
- [NOG protein co-treated with Panobinostat co-treated with dorsomorphin co-treated with 4-(5-benzo(1,3)dioxol-5-yl-4-pyridin-2-yl-1H-imidazol-2-yl)benzamide] results in increased expression of BOC mRNA (PMID 27188386)
- [NOG protein co-treated with Panobinostat co-treated with dorsomorphin co-treated with 4-(5-benzo(1,3)dioxol-5-yl-4-pyridin-2-yl-1H-imidazol-2-yl)benzamide] results in increased expression of BRINP1 mRNA (PMID 27188386)
- [NOG protein co-treated with Panobinostat co-treated with dorsomorphin co-treated with 4-(5-benzo(1,3)dioxol-5-yl-4-pyridin-2-yl-1H-imidazol-2-yl)benzamide] results in decreased expression of BRIP1 mRNA (PMID 27188386)
- [NOG protein co-treated with Panobinostat co-treated with dorsomorphin co-treated with 4-(5-benzo(1,3)dioxol-5-yl-4-pyridin-2-yl-1H-imidazol-2-yl)benzamide] results in increased expression of BSPRY mRNA (PMID 27188386)
- [NOG protein co-treated with Panobinostat co-treated with dorsomorphin co-treated with 4-(5-benzo(1,3)dioxol-5-yl-4-pyridin-2-yl-1H-imidazol-2-yl)benzamide] results in increased expression of C11ORF52 mRNA (PMID 27188386)
- [NOG protein co-treated with Panobinostat co-treated with dorsomorphin co-treated with 4-(5-benzo(1,3)dioxol-5-yl-4-pyridin-2-yl-1H-imidazol-2-yl)benzamide] results in increased expression of C11ORF96 mRNA (PMID 27188386)
- [NOG protein co-treated with Panobinostat co-treated with dorsomorphin co-treated with 4-(5-benzo(1,3)dioxol-5-yl-4-pyridin-2-yl-1H-imidazol-2-yl)benzamide] results in increased expression of C12ORF56 mRNA (PMID 27188386)
- [NOG protein co-treated with Panobinostat co-treated with dorsomorphin co-treated with 4-(5-benzo(1,3)dioxol-5-yl-4-pyridin-2-yl-1H-imidazol-2-yl)benzamide] results in decreased expression of C14ORF39 mRNA (PMID 27188386)
- [NOG protein co-treated with Panobinostat co-treated with dorsomorphin co-treated with 4-(5-benzo(1,3)dioxol-5-yl-4-pyridin-2-yl-1H-imidazol-2-yl)benzamide] results in decreased expression of C16ORF87 mRNA (PMID 27188386)
- [NOG protein co-treated with Panobinostat co-treated with dorsomorphin co-treated with 4-(5-benzo(1,3)dioxol-5-yl-4-pyridin-2-yl-1H-imidazol-2-yl)benzamide] results in increased expression of C19ORF33 mRNA (PMID 27188386)
- [NOG protein co-treated with Panobinostat co-treated with dorsomorphin co-treated with 4-(5-benzo(1,3)dioxol-5-yl-4-pyridin-2-yl-1H-imidazol-2-yl)benzamide] results in increased expression of C1GALT1 mRNA (PMID 27188386)
- [NOG protein co-treated with Panobinostat co-treated with dorsomorphin co-treated with 4-(5-benzo(1,3)dioxol-5-yl-4-pyridin-2-yl-1H-imidazol-2-yl)benzamide] results in decreased expression of C1ORF53 mRNA (PMID 27188386)
- [NOG protein co-treated with Panobinostat co-treated with dorsomorphin co-treated with 4-(5-benzo(1,3)dioxol-5-yl-4-pyridin-2-yl-1H-imidazol-2-yl)benzamide] results in decreased expression of C1QTNF4 mRNA (PMID 27188386)
- [NOG protein co-treated with Panobinostat co-treated with dorsomorphin co-treated with 4-(5-benzo(1,3)dioxol-5-yl-4-pyridin-2-yl-1H-imidazol-2-yl)benzamide] results in decreased expression of C2CD2 mRNA (PMID 27188386)
- [NOG protein co-treated with Panobinostat co-treated with dorsomorphin co-treated with 4-(5-benzo(1,3)dioxol-5-yl-4-pyridin-2-yl-1H-imidazol-2-yl)benzamide] results in decreased expression of C2ORF68 mRNA (PMID 27188386)
- [Cisplatin co-treated with Panobinostat] affects the expression of C3 mRNA (PMID 21791302)
- [NOG protein co-treated with Panobinostat co-treated with dorsomorphin co-treated with 4-(5-benzo(1,3)dioxol-5-yl-4-pyridin-2-yl-1H-imidazol-2-yl)benzamide] results in decreased expression of C3ORF33 mRNA (PMID 27188386)
- [NOG protein co-treated with Panobinostat co-treated with dorsomorphin co-treated with 4-(5-benzo(1,3)dioxol-5-yl-4-pyridin-2-yl-1H-imidazol-2-yl)benzamide] results in increased expression of C3ORF52 mRNA (PMID 27188386)
- [NOG protein co-treated with Panobinostat co-treated with dorsomorphin co-treated with 4-(5-benzo(1,3)dioxol-5-yl-4-pyridin-2-yl-1H-imidazol-2-yl)benzamide] results in decreased expression of C6ORF141 mRNA (PMID 27188386)
- [NOG protein co-treated with Panobinostat co-treated with dorsomorphin co-treated with 4-(5-benzo(1,3)dioxol-5-yl-4-pyridin-2-yl-1H-imidazol-2-yl)benzamide] results in increased expression of C8ORF34 mRNA (PMID 27188386)
- [NOG protein co-treated with Panobinostat co-treated with dorsomorphin co-treated with 4-(5-benzo(1,3)dioxol-5-yl-4-pyridin-2-yl-1H-imidazol-2-yl)benzamide] results in increased expression of C8ORF34-AS1 mRNA (PMID 27188386)
- [NOG protein co-treated with Panobinostat co-treated with dorsomorphin co-treated with 4-(5-benzo(1,3)dioxol-5-yl-4-pyridin-2-yl-1H-imidazol-2-yl)benzamide] results in decreased expression of C9ORF72 mRNA (PMID 27188386)
- [NOG protein co-treated with Panobinostat co-treated with dorsomorphin co-treated with 4-(5-benzo(1,3)dioxol-5-yl-4-pyridin-2-yl-1H-imidazol-2-yl)benzamide] results in increased expression of CA12 mRNA (PMID 27188386)
- [NOG protein co-treated with Panobinostat co-treated with dorsomorphin co-treated with 4-(5-benzo(1,3)dioxol-5-yl-4-pyridin-2-yl-1H-imidazol-2-yl)benzamide] results in increased expression of CA13 mRNA (PMID 27188386)
- [NOG protein co-treated with Panobinostat co-treated with dorsomorphin co-treated with 4-(5-benzo(1,3)dioxol-5-yl-4-pyridin-2-yl-1H-imidazol-2-yl)benzamide] results in decreased expression of CA4 mRNA (PMID 27188386)
- [NOG protein co-treated with Panobinostat co-treated with dorsomorphin co-treated with 4-(5-benzo(1,3)dioxol-5-yl-4-pyridin-2-yl-1H-imidazol-2-yl)benzamide] results in increased expression of CA8 mRNA (PMID 27188386)
- [NOG protein co-treated with Panobinostat co-treated with dorsomorphin co-treated with 4-(5-benzo(1,3)dioxol-5-yl-4-pyridin-2-yl-1H-imidazol-2-yl)benzamide] results in increased expression of CACNA2D1 mRNA (PMID 27188386)
- [NOG protein co-treated with Panobinostat co-treated with dorsomorphin co-treated with 4-(5-benzo(1,3)dioxol-5-yl-4-pyridin-2-yl-1H-imidazol-2-yl)benzamide] results in decreased expression of CACNB2 mRNA (PMID 27188386)
- [NOG protein co-treated with Panobinostat co-treated with dorsomorphin co-treated with 4-(5-benzo(1,3)dioxol-5-yl-4-pyridin-2-yl-1H-imidazol-2-yl)benzamide] results in decreased expression of CADM4 mRNA (PMID 27188386)
- [NOG protein co-treated with Panobinostat co-treated with dorsomorphin co-treated with 4-(5-benzo(1,3)dioxol-5-yl-4-pyridin-2-yl-1H-imidazol-2-yl)benzamide] results in increased expression of CALB2 mRNA (PMID 27188386)
- [NOG protein co-treated with Panobinostat co-treated with dorsomorphin co-treated with 4-(5-benzo(1,3)dioxol-5-yl-4-pyridin-2-yl-1H-imidazol-2-yl)benzamide] results in increased expression of CALCA mRNA (PMID 27188386)
- [NOG protein co-treated with Panobinostat co-treated with dorsomorphin co-treated with 4-(5-benzo(1,3)dioxol-5-yl-4-pyridin-2-yl-1H-imidazol-2-yl)benzamide] results in decreased expression of CAPN6 mRNA (PMID 27188386)
- [Resveratrol co-treated with Panobinostat] results in increased cleavage of CASP3 protein (PMID 22923501)
- CASP8 protein affects the susceptibility to [Resveratrol co-treated with Panobinostat] (PMID 22923501)
- [Cisplatin co-treated with Panobinostat] affects the expression of CASP8 mRNA (PMID 21791302)
- manganese(III)-tetrakis(4-benzoic acid)porphyrin inhibits the reaction [[Resveratrol co-treated with Panobinostat] results in increased cleavage of CASP8 protein] (PMID 22923501)
- [NOG protein co-treated with Panobinostat co-treated with dorsomorphin co-treated with 4-(5-benzo(1,3)dioxol-5-yl-4-pyridin-2-yl-1H-imidazol-2-yl)benzamide] results in increased expression of CASP8 mRNA (PMID 27188386)
- [Panobinostat co-treated with Vorinostat] results in increased cleavage of CASP8 protein (PMID 22923501)
- [Resveratrol co-treated with Panobinostat] results in increased cleavage of CASP8 protein (PMID 22923501)
- [Resveratrol co-treated with Panobinostat] results in increased cleavage of CASP9 protein (PMID 22923501)
- [NOG protein co-treated with Panobinostat co-treated with dorsomorphin co-treated with 4-(5-benzo(1,3)dioxol-5-yl-4-pyridin-2-yl-1H-imidazol-2-yl)benzamide] results in increased expression of CBLC mRNA (PMID 27188386)
- (+)-JQ1 compound promotes the reaction [Panobinostat affects the expression of CC2D2A mRNA] (PMID 26733615)
- Panobinostat promotes the reaction [(+)-JQ1 compound affects the expression of CC2D2A mRNA] (PMID 26733615)
- [NOG protein co-treated with Panobinostat co-treated with dorsomorphin co-treated with 4-(5-benzo(1,3)dioxol-5-yl-4-pyridin-2-yl-1H-imidazol-2-yl)benzamide] results in decreased expression of CCDC136 mRNA (PMID 27188386)
- [NOG protein co-treated with Panobinostat co-treated with dorsomorphin co-treated with 4-(5-benzo(1,3)dioxol-5-yl-4-pyridin-2-yl-1H-imidazol-2-yl)benzamide] results in increased expression of CCDC140 mRNA (PMID 27188386)
- [NOG protein co-treated with Panobinostat co-treated with dorsomorphin co-treated with 4-(5-benzo(1,3)dioxol-5-yl-4-pyridin-2-yl-1H-imidazol-2-yl)benzamide] results in decreased expression of CCDC177 mRNA (PMID 27188386)
- [NOG protein co-treated with Panobinostat co-treated with dorsomorphin co-treated with 4-(5-benzo(1,3)dioxol-5-yl-4-pyridin-2-yl-1H-imidazol-2-yl)benzamide] results in increased expression of CCDC69 mRNA (PMID 27188386)
- [NOG protein co-treated with Panobinostat co-treated with dorsomorphin co-treated with 4-(5-benzo(1,3)dioxol-5-yl-4-pyridin-2-yl-1H-imidazol-2-yl)benzamide] results in decreased expression of CCKBR mRNA (PMID 27188386)
- [NOG protein co-treated with Panobinostat co-treated with dorsomorphin co-treated with 4-(5-benzo(1,3)dioxol-5-yl-4-pyridin-2-yl-1H-imidazol-2-yl)benzamide] results in increased expression of CCL26 mRNA (PMID 27188386)
- [NOG protein co-treated with Panobinostat co-treated with dorsomorphin co-treated with 4-(5-benzo(1,3)dioxol-5-yl-4-pyridin-2-yl-1H-imidazol-2-yl)benzamide] results in increased expression of CCN3 mRNA (PMID 27188386)
- [NOG protein co-treated with Panobinostat co-treated with dorsomorphin co-treated with 4-(5-benzo(1,3)dioxol-5-yl-4-pyridin-2-yl-1H-imidazol-2-yl)benzamide] results in decreased expression of CCNG2 mRNA (PMID 27188386)
- [NOG protein co-treated with Panobinostat co-treated with dorsomorphin co-treated with 4-(5-benzo(1,3)dioxol-5-yl-4-pyridin-2-yl-1H-imidazol-2-yl)benzamide] results in decreased expression of CCNT2 mRNA (PMID 27188386)
- (+)-JQ1 compound promotes the reaction [Panobinostat affects the expression of CD200 mRNA] (PMID 26733615)
- Panobinostat promotes the reaction [(+)-JQ1 compound affects the expression of CD200 mRNA] (PMID 26733615)
- [NOG protein co-treated with Panobinostat co-treated with dorsomorphin co-treated with 4-(5-benzo(1,3)dioxol-5-yl-4-pyridin-2-yl-1H-imidazol-2-yl)benzamide] results in increased expression of CD24 mRNA (PMID 27188386)
- [NOG protein co-treated with Panobinostat co-treated with dorsomorphin co-treated with 4-(5-benzo(1,3)dioxol-5-yl-4-pyridin-2-yl-1H-imidazol-2-yl)benzamide] results in increased expression of CD44 mRNA (PMID 27188386)
- [NOG protein co-treated with Panobinostat co-treated with dorsomorphin co-treated with 4-(5-benzo(1,3)dioxol-5-yl-4-pyridin-2-yl-1H-imidazol-2-yl)benzamide] results in increased expression of CD52 mRNA (PMID 27188386)
- [NOG protein co-treated with Panobinostat co-treated with dorsomorphin co-treated with 4-(5-benzo(1,3)dioxol-5-yl-4-pyridin-2-yl-1H-imidazol-2-yl)benzamide] results in increased expression of CD55 mRNA (PMID 27188386)
- [NOG protein co-treated with Panobinostat co-treated with dorsomorphin co-treated with 4-(5-benzo(1,3)dioxol-5-yl-4-pyridin-2-yl-1H-imidazol-2-yl)benzamide] results in increased expression of CD74 mRNA (PMID 27188386)
- [NOG protein co-treated with Panobinostat co-treated with dorsomorphin co-treated with 4-(5-benzo(1,3)dioxol-5-yl-4-pyridin-2-yl-1H-imidazol-2-yl)benzamide] results in increased expression of CD9 mRNA (PMID 27188386)
- [NOG protein co-treated with Panobinostat co-treated with dorsomorphin co-treated with 4-(5-benzo(1,3)dioxol-5-yl-4-pyridin-2-yl-1H-imidazol-2-yl)benzamide] results in decreased expression of CDC42EP3 mRNA (PMID 27188386)
- [NOG protein co-treated with Panobinostat co-treated with dorsomorphin co-treated with 4-(5-benzo(1,3)dioxol-5-yl-4-pyridin-2-yl-1H-imidazol-2-yl)benzamide] results in increased expression of CDC42EP5 mRNA (PMID 27188386)
- [NOG protein co-treated with Panobinostat co-treated with dorsomorphin co-treated with 4-(5-benzo(1,3)dioxol-5-yl-4-pyridin-2-yl-1H-imidazol-2-yl)benzamide] results in increased expression of CDH1 mRNA (PMID 27188386)
- [NOG protein co-treated with Panobinostat co-treated with dorsomorphin co-treated with 4-(5-benzo(1,3)dioxol-5-yl-4-pyridin-2-yl-1H-imidazol-2-yl)benzamide] results in increased expression of CDH10 mRNA (PMID 27188386)
- [NOG protein co-treated with Panobinostat co-treated with dorsomorphin co-treated with 4-(5-benzo(1,3)dioxol-5-yl-4-pyridin-2-yl-1H-imidazol-2-yl)benzamide] results in increased expression of CDH18 mRNA (PMID 27188386)
- [NOG protein co-treated with Panobinostat co-treated with dorsomorphin co-treated with 4-(5-benzo(1,3)dioxol-5-yl-4-pyridin-2-yl-1H-imidazol-2-yl)benzamide] results in decreased expression of CDH2 mRNA (PMID 27188386)
- [NOG protein co-treated with Panobinostat co-treated with dorsomorphin co-treated with 4-(5-benzo(1,3)dioxol-5-yl-4-pyridin-2-yl-1H-imidazol-2-yl)benzamide] results in increased expression of CDH3 mRNA (PMID 27188386)
- [NOG protein co-treated with Panobinostat co-treated with dorsomorphin co-treated with 4-(5-benzo(1,3)dioxol-5-yl-4-pyridin-2-yl-1H-imidazol-2-yl)benzamide] results in decreased expression of CDH8 mRNA (PMID 27188386)
- [NOG protein co-treated with Panobinostat co-treated with dorsomorphin co-treated with 4-(5-benzo(1,3)dioxol-5-yl-4-pyridin-2-yl-1H-imidazol-2-yl)benzamide] results in decreased expression of CDK19 mRNA (PMID 27188386)
- [(+)-JQ1 compound co-treated with Panobinostat] results in decreased expression of CDK6 protein (PMID 24435446)
- [NOG protein co-treated with Panobinostat co-treated with dorsomorphin co-treated with 4-(5-benzo(1,3)dioxol-5-yl-4-pyridin-2-yl-1H-imidazol-2-yl)benzamide] results in increased expression of CDK6 mRNA (PMID 27188386)
- [NOG protein co-treated with Panobinostat co-treated with dorsomorphin co-treated with 4-(5-benzo(1,3)dioxol-5-yl-4-pyridin-2-yl-1H-imidazol-2-yl)benzamide] results in increased expression of CDON mRNA (PMID 27188386)
- [NOG protein co-treated with Panobinostat co-treated with dorsomorphin co-treated with 4-(5-benzo(1,3)dioxol-5-yl-4-pyridin-2-yl-1H-imidazol-2-yl)benzamide] results in increased expression of CEBPB mRNA (PMID 27188386)
- [NOG protein co-treated with Panobinostat co-treated with dorsomorphin co-treated with 4-(5-benzo(1,3)dioxol-5-yl-4-pyridin-2-yl-1H-imidazol-2-yl)benzamide] results in increased expression of CEBPD mRNA (PMID 27188386)
- [NOG protein co-treated with Panobinostat co-treated with dorsomorphin co-treated with 4-(5-benzo(1,3)dioxol-5-yl-4-pyridin-2-yl-1H-imidazol-2-yl)benzamide] results in decreased expression of CELF5 mRNA (PMID 27188386)
- [NOG protein co-treated with Panobinostat co-treated with dorsomorphin co-treated with 4-(5-benzo(1,3)dioxol-5-yl-4-pyridin-2-yl-1H-imidazol-2-yl)benzamide] results in increased expression of CEP85L mRNA (PMID 27188386)
- [NOG protein co-treated with Panobinostat co-treated with dorsomorphin co-treated with 4-(5-benzo(1,3)dioxol-5-yl-4-pyridin-2-yl-1H-imidazol-2-yl)benzamide] results in decreased expression of CFAP91 mRNA (PMID 27188386)
- [NOG protein co-treated with Panobinostat co-treated with dorsomorphin co-treated with 4-(5-benzo(1,3)dioxol-5-yl-4-pyridin-2-yl-1H-imidazol-2-yl)benzamide] results in increased expression of CFAP95 mRNA (PMID 27188386)
- [NOG protein co-treated with Panobinostat co-treated with dorsomorphin co-treated with 4-(5-benzo(1,3)dioxol-5-yl-4-pyridin-2-yl-1H-imidazol-2-yl)benzamide] results in decreased expression of CFLAR mRNA (PMID 27188386)
- [NOG protein co-treated with Panobinostat co-treated with dorsomorphin co-treated with 4-(5-benzo(1,3)dioxol-5-yl-4-pyridin-2-yl-1H-imidazol-2-yl)benzamide] results in increased expression of CGNL1 mRNA (PMID 27188386)
- [NOG protein co-treated with Panobinostat co-treated with dorsomorphin co-treated with 4-(5-benzo(1,3)dioxol-5-yl-4-pyridin-2-yl-1H-imidazol-2-yl)benzamide] results in increased expression of CHGA mRNA (PMID 27188386)
- [NOG protein co-treated with Panobinostat co-treated with dorsomorphin co-treated with 4-(5-benzo(1,3)dioxol-5-yl-4-pyridin-2-yl-1H-imidazol-2-yl)benzamide] results in increased expression of CHODL mRNA (PMID 27188386)
- [NOG protein co-treated with Panobinostat co-treated with dorsomorphin co-treated with 4-(5-benzo(1,3)dioxol-5-yl-4-pyridin-2-yl-1H-imidazol-2-yl)benzamide] results in increased expression of CHRM3 mRNA (PMID 27188386)
- [NOG protein co-treated with Panobinostat co-treated with dorsomorphin co-treated with 4-(5-benzo(1,3)dioxol-5-yl-4-pyridin-2-yl-1H-imidazol-2-yl)benzamide] results in increased expression of CHRNA3 mRNA (PMID 27188386)
- [NOG protein co-treated with Panobinostat co-treated with dorsomorphin co-treated with 4-(5-benzo(1,3)dioxol-5-yl-4-pyridin-2-yl-1H-imidazol-2-yl)benzamide] results in increased expression of CHST15 mRNA (PMID 27188386)
- [NOG protein co-treated with Panobinostat co-treated with dorsomorphin co-treated with 4-(5-benzo(1,3)dioxol-5-yl-4-pyridin-2-yl-1H-imidazol-2-yl)benzamide] results in increased expression of CHST4 mRNA (PMID 27188386)
- [NOG protein co-treated with Panobinostat co-treated with dorsomorphin co-treated with 4-(5-benzo(1,3)dioxol-5-yl-4-pyridin-2-yl-1H-imidazol-2-yl)benzamide] results in increased expression of CHSY1 mRNA (PMID 27188386)
- [NOG protein co-treated with Panobinostat co-treated with dorsomorphin co-treated with 4-(5-benzo(1,3)dioxol-5-yl-4-pyridin-2-yl-1H-imidazol-2-yl)benzamide] results in increased expression of CIMAP3 mRNA (PMID 27188386)
- [NOG protein co-treated with Panobinostat co-treated with dorsomorphin co-treated with 4-(5-benzo(1,3)dioxol-5-yl-4-pyridin-2-yl-1H-imidazol-2-yl)benzamide] results in increased expression of CITED2 mRNA (PMID 27188386)
- [NOG protein co-treated with Panobinostat co-treated with dorsomorphin co-treated with 4-(5-benzo(1,3)dioxol-5-yl-4-pyridin-2-yl-1H-imidazol-2-yl)benzamide] results in increased expression of CLDN23 mRNA (PMID 27188386)
- [NOG protein co-treated with Panobinostat co-treated with dorsomorphin co-treated with 4-(5-benzo(1,3)dioxol-5-yl-4-pyridin-2-yl-1H-imidazol-2-yl)benzamide] results in increased expression of CLDN4 mRNA (PMID 27188386)
- [NOG protein co-treated with Panobinostat co-treated with dorsomorphin co-treated with 4-(5-benzo(1,3)dioxol-5-yl-4-pyridin-2-yl-1H-imidazol-2-yl)benzamide] results in increased expression of CLDN6 mRNA (PMID 27188386)
- [NOG protein co-treated with Panobinostat co-treated with dorsomorphin co-treated with 4-(5-benzo(1,3)dioxol-5-yl-4-pyridin-2-yl-1H-imidazol-2-yl)benzamide] results in increased expression of CLDN7 mRNA (PMID 27188386)
- [NOG protein co-treated with Panobinostat co-treated with dorsomorphin co-treated with 4-(5-benzo(1,3)dioxol-5-yl-4-pyridin-2-yl-1H-imidazol-2-yl)benzamide] results in decreased expression of CLGN mRNA (PMID 27188386)
- [NOG protein co-treated with Panobinostat co-treated with dorsomorphin co-treated with 4-(5-benzo(1,3)dioxol-5-yl-4-pyridin-2-yl-1H-imidazol-2-yl)benzamide] results in increased expression of CLIC6 mRNA (PMID 27188386)
- [NOG protein co-treated with Panobinostat co-treated with dorsomorphin co-treated with 4-(5-benzo(1,3)dioxol-5-yl-4-pyridin-2-yl-1H-imidazol-2-yl)benzamide] results in decreased expression of CLP1 mRNA (PMID 27188386)
- [NOG protein co-treated with Panobinostat co-treated with dorsomorphin co-treated with 4-(5-benzo(1,3)dioxol-5-yl-4-pyridin-2-yl-1H-imidazol-2-yl)benzamide] results in increased expression of CLSTN2 mRNA (PMID 27188386)
- [NOG protein co-treated with Panobinostat co-treated with dorsomorphin co-treated with 4-(5-benzo(1,3)dioxol-5-yl-4-pyridin-2-yl-1H-imidazol-2-yl)benzamide] results in decreased expression of CLTRN mRNA (PMID 27188386)
- [NOG protein co-treated with Panobinostat co-treated with dorsomorphin co-treated with 4-(5-benzo(1,3)dioxol-5-yl-4-pyridin-2-yl-1H-imidazol-2-yl)benzamide] results in increased expression of CLU mRNA (PMID 27188386)
- [NOG protein co-treated with Panobinostat co-treated with dorsomorphin co-treated with 4-(5-benzo(1,3)dioxol-5-yl-4-pyridin-2-yl-1H-imidazol-2-yl)benzamide] results in decreased expression of CNKSR2 mRNA (PMID 27188386)
- [NOG protein co-treated with Panobinostat co-treated with dorsomorphin co-treated with 4-(5-benzo(1,3)dioxol-5-yl-4-pyridin-2-yl-1H-imidazol-2-yl)benzamide] results in increased expression of CNMD mRNA (PMID 27188386)
- [NOG protein co-treated with Panobinostat co-treated with dorsomorphin co-treated with 4-(5-benzo(1,3)dioxol-5-yl-4-pyridin-2-yl-1H-imidazol-2-yl)benzamide] results in decreased expression of CNOT4 mRNA (PMID 27188386)
- [NOG protein co-treated with Panobinostat co-treated with dorsomorphin co-treated with 4-(5-benzo(1,3)dioxol-5-yl-4-pyridin-2-yl-1H-imidazol-2-yl)benzamide] results in increased expression of CNRIP1 mRNA (PMID 27188386)
- [NOG protein co-treated with Panobinostat co-treated with dorsomorphin co-treated with 4-(5-benzo(1,3)dioxol-5-yl-4-pyridin-2-yl-1H-imidazol-2-yl)benzamide] results in increased expression of CNTN1 mRNA (PMID 27188386)
- [NOG protein co-treated with Panobinostat co-treated with dorsomorphin co-treated with 4-(5-benzo(1,3)dioxol-5-yl-4-pyridin-2-yl-1H-imidazol-2-yl)benzamide] results in decreased expression of CNTN2 mRNA (PMID 27188386)
- [NOG protein co-treated with Panobinostat co-treated with dorsomorphin co-treated with 4-(5-benzo(1,3)dioxol-5-yl-4-pyridin-2-yl-1H-imidazol-2-yl)benzamide] results in increased expression of COA1 mRNA (PMID 27188386)
- [NOG protein co-treated with Panobinostat co-treated with dorsomorphin co-treated with 4-(5-benzo(1,3)dioxol-5-yl-4-pyridin-2-yl-1H-imidazol-2-yl)benzamide] results in increased expression of COBL mRNA (PMID 27188386)
- [NOG protein co-treated with Panobinostat co-treated with dorsomorphin co-treated with 4-(5-benzo(1,3)dioxol-5-yl-4-pyridin-2-yl-1H-imidazol-2-yl)benzamide] results in increased expression of COBLL1 mRNA (PMID 27188386)
- [NOG protein co-treated with Panobinostat co-treated with dorsomorphin co-treated with 4-(5-benzo(1,3)dioxol-5-yl-4-pyridin-2-yl-1H-imidazol-2-yl)benzamide] results in increased expression of COL14A1 mRNA (PMID 27188386)
- [NOG protein co-treated with Panobinostat co-treated with dorsomorphin co-treated with 4-(5-benzo(1,3)dioxol-5-yl-4-pyridin-2-yl-1H-imidazol-2-yl)benzamide] results in increased expression of COL1A1 mRNA (PMID 27188386)
- [NOG protein co-treated with Panobinostat co-treated with dorsomorphin co-treated with 4-(5-benzo(1,3)dioxol-5-yl-4-pyridin-2-yl-1H-imidazol-2-yl)benzamide] results in increased expression of COL1A2 mRNA (PMID 27188386)
- [NOG protein co-treated with Panobinostat co-treated with dorsomorphin co-treated with 4-(5-benzo(1,3)dioxol-5-yl-4-pyridin-2-yl-1H-imidazol-2-yl)benzamide] results in increased expression of COL21A1 mRNA (PMID 27188386)
- [NOG protein co-treated with Panobinostat co-treated with dorsomorphin co-treated with 4-(5-benzo(1,3)dioxol-5-yl-4-pyridin-2-yl-1H-imidazol-2-yl)benzamide] results in increased expression of COL23A1 mRNA (PMID 27188386)
- [NOG protein co-treated with Panobinostat co-treated with dorsomorphin co-treated with 4-(5-benzo(1,3)dioxol-5-yl-4-pyridin-2-yl-1H-imidazol-2-yl)benzamide] results in increased expression of COL5A3 mRNA (PMID 27188386)
- [NOG protein co-treated with Panobinostat co-treated with dorsomorphin co-treated with 4-(5-benzo(1,3)dioxol-5-yl-4-pyridin-2-yl-1H-imidazol-2-yl)benzamide] results in increased expression of COL6A1 mRNA (PMID 27188386)
- [NOG protein co-treated with Panobinostat co-treated with dorsomorphin co-treated with 4-(5-benzo(1,3)dioxol-5-yl-4-pyridin-2-yl-1H-imidazol-2-yl)benzamide] results in increased expression of COL6A3 mRNA (PMID 27188386)
- [NOG protein co-treated with Panobinostat co-treated with dorsomorphin co-treated with 4-(5-benzo(1,3)dioxol-5-yl-4-pyridin-2-yl-1H-imidazol-2-yl)benzamide] results in increased expression of COL9A3 mRNA (PMID 27188386)
- [NOG protein co-treated with Panobinostat co-treated with dorsomorphin co-treated with 4-(5-benzo(1,3)dioxol-5-yl-4-pyridin-2-yl-1H-imidazol-2-yl)benzamide] results in increased expression of COLEC12 mRNA (PMID 27188386)
- [NOG protein co-treated with Panobinostat co-treated with dorsomorphin co-treated with 4-(5-benzo(1,3)dioxol-5-yl-4-pyridin-2-yl-1H-imidazol-2-yl)benzamide] results in decreased expression of COLGALT2 mRNA (PMID 27188386)
- [NOG protein co-treated with Panobinostat co-treated with dorsomorphin co-treated with 4-(5-benzo(1,3)dioxol-5-yl-4-pyridin-2-yl-1H-imidazol-2-yl)benzamide] results in increased expression of COMTD1 mRNA (PMID 27188386)
- [NOG protein co-treated with Panobinostat co-treated with dorsomorphin co-treated with 4-(5-benzo(1,3)dioxol-5-yl-4-pyridin-2-yl-1H-imidazol-2-yl)benzamide] results in increased expression of CORO2A mRNA (PMID 27188386)
- [NOG protein co-treated with Panobinostat co-treated with dorsomorphin co-treated with 4-(5-benzo(1,3)dioxol-5-yl-4-pyridin-2-yl-1H-imidazol-2-yl)benzamide] results in increased expression of CPE mRNA (PMID 27188386)
- [NOG protein co-treated with Panobinostat co-treated with dorsomorphin co-treated with 4-(5-benzo(1,3)dioxol-5-yl-4-pyridin-2-yl-1H-imidazol-2-yl)benzamide] results in increased expression of CPED1 mRNA (PMID 27188386)
- [NOG protein co-treated with Panobinostat co-treated with dorsomorphin co-treated with 4-(5-benzo(1,3)dioxol-5-yl-4-pyridin-2-yl-1H-imidazol-2-yl)benzamide] results in increased expression of CPNE4 mRNA (PMID 27188386)
- [NOG protein co-treated with Panobinostat co-treated with dorsomorphin co-treated with 4-(5-benzo(1,3)dioxol-5-yl-4-pyridin-2-yl-1H-imidazol-2-yl)benzamide] results in increased expression of CPXM2 mRNA (PMID 27188386)
- [NOG protein co-treated with Panobinostat co-treated with dorsomorphin co-treated with 4-(5-benzo(1,3)dioxol-5-yl-4-pyridin-2-yl-1H-imidazol-2-yl)benzamide] results in increased expression of CR1L mRNA (PMID 27188386)
- [NOG protein co-treated with Panobinostat co-treated with dorsomorphin co-treated with 4-(5-benzo(1,3)dioxol-5-yl-4-pyridin-2-yl-1H-imidazol-2-yl)benzamide] results in increased expression of CR2 mRNA (PMID 27188386)
